# Lysosomal Cobalamin (B12) Transporter (L-B12T)
Organism: Homo sapiens
Source: TCDB, family

Members (2):
1. LMBRD1, LMBRD2